Organism: Coxiella burnetii (strain CbuG_Q212) (Coxiella burnetii (strain Q212))

Sub-pathway: phosphatidylethanolamine from CDP-diacylglycerol
Step 2 of 2: Phosphatidylserine decarboxylase proenzyme, gene psd (CbuG_0199), UniProt B6J316, EC 4.1.1.65
  a 1,2-diacyl-sn-glycero-3-phospho-L-serine + H(+) = a 1,2-diacyl-sn-glycero-3-phosphoethanolamine + CO2 [RHEA:20828]
  Cofactors: pyruvate
  Location: Cell membrane; Peripheral membrane protein
  Evidence for the pathway: by sequence model

Pathway: phosphatidylethanolamine biosynthesis (phospholipid metabolism) in Coxiella burnetii (strain CbuG_Q212) (Coxiella burnetii (strain Q212)).
